# mmuPM

Organism: Escherichia coli K-12 MG1655
Source: RegulonDB 14.5
Location: 275325-277647, forward strand
Promoter sequences: the transcription start is the capital letter

Genes in order:
1. mmuP (b0260): CP4-6 prophage; S-methyl-L-methionine transporter
2. mmuM (b0261): CP4-6 prophage; homocysteine S-methyltransferase

Transcription units:
- mmuP, mmuM. Weak evidence.
